Organism: Bacillus licheniformis (strain ATCC 14580 / DSM 13 / JCM 2505 / CCUG 7422 / NBRC 12200 / NCIMB 9375 / NCTC 10341 / NRRL NRS-1264 / Gibson 46)

Sub-pathway: CTP from cytidine
Step 1 of 3: Uridine kinase, gene udk (BLi02861), UniProt Q65GT3, EC 2.7.1.48
  uridine + ATP = UMP + ADP + H(+) [RHEA:16825]
  cytidine + ATP = CMP + ADP + H(+) [RHEA:24674]
  Location: Cytoplasm
  Evidence for the pathway: by sequence model

Pathway: CTP biosynthesis via salvage pathway (pyrimidine metabolism) in Bacillus licheniformis (strain ATCC 14580 / DSM 13 / JCM 2505 / CCUG 7422 / NBRC 12200 / NCIMB 9375 / NCTC 10341 / NRRL NRS-1264 / Gibson 46).
